# H/ACA ribonucleoprotein complex
Organism: Rattus norvegicus
Source: CORUM 5.0

Subunits:
Dkc1
Gar1
Nhp2
Nop10